Relations of Homo sapiens KCNJ2 in Comparative Toxicogenomics Database, through Pathway Commons
Pathway Commons computed the links between genes from records about chemicals. Many just mean that two genes share a chemical or a treatment in the cited papers.

KCNJ2 has its expression controlled by NOG [PMID 27188386]; TGFB1 [PMID 30165855].
KCNJ2 is affected by (-)-demecolcine [PMID 23649840]; 1-chloro-2,4-dinitrobenzene [PMID 17374397]; 15-acetyldeoxynivalenol [PMID 23792671]; 17beta-estradiol [PMID 30165855, 31614463]; 2,3,7,8-tetrachlorodibenzodioxine [PMID 20106945]; 2-palmitoylglycerol [PMID 37199045]; 3,4-dichloroaniline [PMID 24172598]; 4-(ethoxymethylene)-2-phenyloxazol-5-one [PMID 17374397]; Arsenic [PMID 16835338]; Delta(9)-tetrahydrocannabinol [PMID 29691375]; N(alpha)-methyl-L-tryptophan [PMID 31054353]; N-[2-(4-bromocinnamylamino)ethyl]isoquinoline-5-sulfonamide [PMID 22853924]; all-trans-retinoic acid [PMID 21934132, 23724009, 34742744]; amiodarone [PMID 19774075]; barium(0) [PMID 10967048, 11283229, 12598232, 15958527, 17347781, 17699636 and 1 more]; belinostat [PMID 27188386]; benzene [PMID 21147609]; benzo[a]pyrene [PMID 22316170, 27901495, 34015484]; benzo[a]pyrene diol epoxide I [PMID 20382639]; bis(2-ethylhexyl) phthalate [PMID 20920545, 31163220]; bisphenol A [PMID 29275510, 30816183, 30951980, 31601247, 32528016]; butan-1-ol [PMID 29432896]; cadmium dichloride [PMID 21457566]; crocidolite asbestos [PMID 18687144, 29523930]; daunorubicin [PMID 26537877, 28940058].
KCNJ2 is affected by diallyl disulfide [PMID 36758788]; dioxygen [PMID 24236059]; diuron [PMID 24172598]; dorsomorphin [PMID 27188386]; doxorubicin [PMID 25529476, 26537877, 28940058, 30031762]; ethanol [PMID 29432896]; ethyl methanesulfonate [PMID 23649840]; eugenol [PMID 17374397]; formaldehyde [PMID 23649840]; fulvestrant [PMID 31601247]; gold molecular entity [PMID 34973136]; methyl methanesulfonate [PMID 23649840]; methylisothiazolinone [PMID 31629900]; methylmercury chloride [PMID 28001369]; mitoxantrone [PMID 26537877, 28940058]; nickel atom [PMID 23195993]; nickel sulfate [PMID 16780908, 17374397]; pesticide [PMID 28396702]; phenylmercury acetate [PMID 26272509, 27188386]; silicon dioxide [PMID 25895662]; sodium arsenite [PMID 22714537]; sulforaphane [PMID 31838189]; sunitinib [PMID 31533062]; temozolomide [PMID 31758290]; thapsigargin [PMID 22378314].
KCNJ2 is affected by trichostatin A [PMID 24935251]; triclosan [PMID 28940058]; urethane [PMID 28818685]; valproic acid [PMID 23179753, 26272509, 27188386, 28001369]; vorinostat [PMID 27188386]; zearalenone [PMID 36828454].